tetra(4-N-methylpyridyl)porphine
Homo sapiens, Comparative Toxicogenomics Database, MeSH C021096

Interactions in context:
- tetra(4-N-methylpyridyl)porphine binds to and affects the folding of MYC gene (PMID 15740131)
